Reaction: (2E)-geranial (MNXM1368412) + NADPH (MNXM738702) = (R)-(+)-citronellol (MNXM1370708) + NADP(+) (MNXM5)
Not balanced or not checked.
Compounds:
- (2E)-geranial (MNXM1368412; chebi:16980), C10H16O, charge 0, SMILES CC(C)=CCC/C(C)=C/C=O
- NADPH (MNXM738702; chebi:57783), C21H26N7O17P3, charge -4, SMILES NC(=O)C1=CN([C@@H]2O[C@H](COP(=O)([O-])OP(=O)([O-])OC[C@H]3O[C@@H](N4C=NC5=C4N=CN=C5N)[C@H](OP(=O)([O-])[O-])[C@@H]3O)[C@@H](O)[C@H]2O)C=CC1
- (R)-(+)-citronellol (MNXM1370708; chebi:10360), C10H20O, charge 0, SMILES CC(C)=CCC[C@@H](C)CCO
- NADP(+) (MNXM5; chebi:58349), C21H25N7O17P3, charge -3, SMILES NC(=O)C1=CC=C[N+]([C@@H]2O[C@H](COP(=O)([O-])OP(=O)([O-])OC[C@H]3O[C@@H](N4C=NC5=C4N=CN=C5N)[C@H](OP(=O)([O-])[O-])[C@@H]3O)[C@@H](O)[C@H]2O)=C1

The same reaction in each source database:
- ModelSEED: NADP + beta-Citronellol = NADPH + 3 H+ + Geranial

Names: alcohol dehydrogenase [NAD(P)+]; ALCOHOL-DEHYDROGENASE-NADP+-RXN.c.metaexp.CPD-12877_GERANIAL_NADP_NADPH; alcohol dehydrogenase [NAD(P)]; alcohol:NAD(P)+ oxidoreductase; aldehyde reductase (NADPH/NADH); retinal reductase; alcohol dehydrogenase [NAD(P)(+)]
EC numbers: 1.1.1.71 (alcohol dehydrogenase [NAD(P)(+)])
Source identifiers: ModelSEED rxn35931
MetaNetX MNXR181266
